LYSO-ORNITHINE-LIPIDS (cpd27389) in ModelSEED biochemistry

formula C9H17N2O4R, charge 0; SMILES *C[C@@H](O)CC(=O)N[C@@H](CCC[NH3+])C(=O)[O-]

Synonyms: an Nalpha-[(3R)-3-hydroxyacyl]-L-ornithine

MetaCyc LYSO-ORNITHINE-LIPIDS

Formed in:
- Ornithine + (R)-3-Hydroxyacyl-[acyl-carrier protein] <=> ACP + LYSO-ORNITHINE-LIPIDS (rxn22899, EC 2.3.1.-, 2.3.2.30)
Consumed in:
- Acyl-[acyl-carrier protein] + LYSO-ORNITHINE-LIPIDS <=> ACP + ORNITHINE-LIPIDS (rxn22900, EC 2.3.1.-, 2.3.1.270)